CCR5: innate immunity interactions
Curated in InnateDB. Organism: Homo sapiens.

CCL16 (LEC) physically associates with CCR5 (physical association). unspecified method, PMID 11470772
CCL16 physically associates with CCR5 (physical association). competition binding, PMID 11470772
CCL26 physically associates with CCR5 (physical association). competition binding, precursor B cell, PMID 15039444
CCL4 (MIP1b) physically associates with CCR5 (physical association). competition binding, PMID 16467191
CCL4 physically associates with CCR5 (physical association). competition binding, epithelial cell, ovary, PMID 12427015
CCL5 (RANTES) physically associates with CCR5 (physical association). competition binding, epithelial cell, ovary, PMID 12213786
CCR5 physically associates with CCL11 (eotaxin) (physical association; CCL11 DNA). competition binding, epithelial cell, ovary, PMID 10477718
CCR5 physically associates with CCL13 (MCP-4) (physical association; CCL13 DNA). competition binding, epithelial cell, ovary, PMID 10477718
CCR5 physically associates with CCL2 (MCP-1) (physical association; CCL2 RNA). competition binding, epithelial cell, ovary, PMID 10477718
CCR5 physically associates with CCL3 (MIP-1α) (physical association). competition binding, epithelial cell, ovary, PMID 10477718
CCR5 physically associates with CCL4 (MIP-1β) (physical association). competition binding, epithelial cell, ovary, PMID 10477718
CCR5 physically associates with CCL5 (RANTES) (physical association). competition binding, epithelial cell, ovary, PMID 10477718
CCR5 physically associates with CCL7 (MCP-3) (physical association; CCL7 RNA). competition binding, epithelial cell, ovary, PMID 10477718
CCR5 physically associates with CCL8 (MCP-2) (physical association; CCL8 DNA). competition binding, epithelial cell, ovary, PMID 10477718
CCR5 physically associates with CCR2 (physical association). bioluminescence resonance energy transfer, epithelial cell, embryonic kidney cell line, PMID 16467191
CCR5 physically associates with CCR2 (physical association). bioluminescence resonance energy transfer, epithelial cell, embryonic kidney cell line, PMID 19758998
CCR5 physically associates with CCR5 (physical association). bioluminescence resonance energy transfer, epithelial cell, embryonic kidney cell line, PMID 19758998
CCR5 physically associates with CXCR4 (physical association). bioluminescence resonance energy transfer, epithelial cell, embryonic kidney cell line, PMID 19758998
CCR5 physically associates with CXCR4 (physical association). competition binding, epithelial cell, ovary, PMID 19758998
GATA3 physically associates with the CCR5 gene (physical association). chromatin immunoprecipitation assay, T-helper 1 cell, peripheral blood, PMID 23232398
GATA3 physically associates with the CCR5 gene (physical association). chromatin immunoprecipitation assay, T-helper 2 cell, peripheral blood, PMID 23232398
TBX21 (T-bet) physically associates with the CCR5 gene (physical association). chromatin immunoprecipitation assay, T-helper 1 cell, peripheral blood, PMID 23232398